GPI transamidase (GPI transamidase [endoplasmic reticulum membrane])
Signalling relations curated in SPIKE. Organism: Homo sapiens.
Generated from Reactome GPI_transamidase__endoplasmic_reticulum_membrane_1

- Complex with members: PIGK, PIGT, PIGS, PIGU, GPAA1